Ethanol (part 6 of 12)
Rattus norvegicus, Comparative Toxicogenomics Database, MeSH D000431

- Yohimbine inhibits the reaction [Ethanol results in increased secretion of POMC protein] (PMID 22236039)
- zingerone inhibits the reaction [Ethanol results in increased activity of POR protein] (PMID 28442378)
- 3-(3,4-dimethoxyphenyl)propenoic acid inhibits the reaction [Ethanol results in decreased expression of PPARA mRNA] (PMID 29940154)
- Carvedilol inhibits the reaction [Ethanol results in decreased expression of PPARA mRNA] (PMID 22413959)
- Cyanamide promotes the reaction [Ethanol results in decreased activity of PPARA protein] (PMID 11022051)
- [Dietary Fats co-treated with Ethanol] results in increased expression of PPARA mRNA (PMID 24275070)
- dioscin inhibits the reaction [Ethanol results in decreased expression of PPARA protein] (PMID 24146112)
- Ethanol inhibits the reaction [pirinixic acid binds to and results in increased activity of PPARA protein] (PMID 11022051)
- [Fluoxetine affects the susceptibility to Ethanol] which affects the expression of PPARA mRNA (PMID 31339221)
- Fomepizole inhibits the reaction [Ethanol results in decreased activity of PPARA protein] (PMID 11022051)
- Pyridoxal Phosphate inhibits the reaction [Ethanol results in decreased activity of PPARA protein] (PMID 11022051)
- Scopoletin inhibits the reaction [Ethanol results in decreased expression of PPARA mRNA] (PMID 26115886)
- Silymarin inhibits the reaction [Ethanol results in decreased expression of PPARA mRNA] (PMID 26115886)
- [Oleic Acid co-treated with Palmitic Acid co-treated with Ethanol] results in increased expression of PPARD mRNA (PMID 26854922)
- [Ethanol co-treated with Lipopolysaccharides] results in decreased expression of PPARG mRNA (PMID 15318101)
- Ethanol inhibits the reaction [[Oleic Acid co-treated with Palmitic Acid] results in increased expression of PPARG mRNA] (PMID 26854922)
- [Oleic Acid co-treated with Palmitic Acid] inhibits the reaction [Ethanol results in increased expression of PPARG mRNA] (PMID 26854922)
- Pioglitazone inhibits the reaction [[Ethanol co-treated with Lipopolysaccharides] results in decreased expression of PPARG mRNA] (PMID 15318101)
- Resveratrol inhibits the reaction [Ethanol results in increased expression of PPARG mRNA] (PMID 18793633)
- SB 203580 inhibits the reaction [Ethanol results in decreased expression of PPARG protein] (PMID 24412557)
- Hesperidin inhibits the reaction [Ethanol results in decreased expression of PPARGC1A protein] (PMID 30368987)
- naringin inhibits the reaction [Ethanol results in increased expression of PPARGC1A mRNA] (PMID 18793633)
- Resveratrol inhibits the reaction [Ethanol results in increased expression of PPARGC1A mRNA] (PMID 18793633)
- salvianolic acid B inhibits the reaction [Ethanol results in increased acetylation of PPARGC1A protein] (PMID 24769256)
- fumonisin B1 inhibits the reaction [Ethanol results in increased activity of PPP2CA protein] (PMID 20224005)
- Imipramine inhibits the reaction [Ethanol results in increased activity of PPP2CA protein] (PMID 20224005)
- N-methyl-N-(6-methoxy-1-phenyl-1,2,3,4-tetrahydronaphthalen-2-ylmethyl)aminomethylcarboxylic acid inhibits the reaction [Ethanol results in decreased expression of PPP3CB mRNA] (PMID 20655511)
- N-methyl-N-(6-methoxy-1-phenyl-1,2,3,4-tetrahydronaphthalen-2-ylmethyl)aminomethylcarboxylic acid inhibits the reaction [Ethanol results in decreased expression of PPP3CC mRNA] (PMID 20655511)
- [Fish Oils co-treated with Ethanol] results in increased expression of PRIM1 mRNA (PMID 17347304)
- 1,3,7,9-tetramethyluric acid inhibits the reaction [[Dietary Fats co-treated with Ethanol co-treated with Carbon Tetrachloride] results in decreased phosphorylation of PRKAA1 protein] (PMID 35872049)
- [Dietary Fats co-treated with Ethanol co-treated with Carbon Tetrachloride] results in decreased phosphorylation of PRKAA1 protein (PMID 35872049)
- 1,3,7,9-tetramethyluric acid inhibits the reaction [[Dietary Fats co-treated with Ethanol co-treated with Carbon Tetrachloride] results in decreased phosphorylation of PRKAA2 protein] (PMID 35872049)
- [Dietary Fats co-treated with Ethanol co-treated with Carbon Tetrachloride] results in decreased phosphorylation of PRKAA2 protein (PMID 35872049)
- [Dronabinol co-treated with Ethanol] results in decreased expression of PRKAR1A mRNA (PMID 17618662)
- Ethanol inhibits the reaction [Streptozocin results in increased expression of PRKCA protein] (PMID 12198386)
- N-methyl-N-(6-methoxy-1-phenyl-1,2,3,4-tetrahydronaphthalen-2-ylmethyl)aminomethylcarboxylic acid inhibits the reaction [Ethanol results in decreased expression of PRKCA mRNA] (PMID 20655511)
- Losartan inhibits the reaction [Ethanol results in increased expression of PRKCB protein] (PMID 22497828)
- Ethanol inhibits the reaction [Streptozocin results in increased expression of PRKCD protein] (PMID 12198386)
- N-methyl-N-(6-methoxy-1-phenyl-1,2,3,4-tetrahydronaphthalen-2-ylmethyl)aminomethylcarboxylic acid inhibits the reaction [Ethanol results in increased expression of PRKCD mRNA] (PMID 20655511)
- Ethanol inhibits the reaction [Streptozocin results in increased expression of PRKCE protein] (PMID 12198386)
- PRKCE results in increased susceptibility to Ethanol (PMID 20726883)
- N-methyl-N-(6-methoxy-1-phenyl-1,2,3,4-tetrahydronaphthalen-2-ylmethyl)aminomethylcarboxylic acid inhibits the reaction [Ethanol results in decreased expression of PRKCI mRNA] (PMID 20655511)
- [Ethanol co-treated with Estradiol] affects the splicing of PRL mRNA (PMID 12824819)
- Ethanol inhibits the reaction [Bromocriptine results in decreased secretion of PRL protein] (PMID 12824819)
- Ethanol promotes the reaction [Estradiol results in increased expression of PRL mRNA] (PMID 12824819)
- Ethanol promotes the reaction [Estradiol results in increased secretion of PRL protein] (PMID 29769550)
- [Fish Oils co-treated with Ethanol] results in increased expression of PRLR mRNA (PMID 17347304)
- [Fish Oils co-treated with Ethanol] results in increased expression of PRSS8 mRNA (PMID 17347304)
- [Fish Oils co-treated with Ethanol] results in increased expression of PSMC4 mRNA (PMID 17347304)
- Ethanol results in increased expression of and results in increased activity of PTEN protein (PMID 12700235)
- [2,4-dichlorophenoxyacetic acid isooctyl ester results in increased abundance of 2,4-Dichlorophenoxyacetic Acid] promotes the reaction [Ethanol results in increased expression of PTGS2 mRNA] (PMID 36085217)
- acetovanillone inhibits the reaction [Ethanol results in increased expression of PTGS2 protein] (PMID 26522475)
- Butylated Hydroxytoluene inhibits the reaction [Ethanol results in increased expression of PTGS2 mRNA] (PMID 17067360)
- Cannabinoids inhibits the reaction [Ethanol results in increased expression of PTGS2 mRNA] (PMID 36453646)
- Clofibrate inhibits the reaction [[Ethanol co-treated with Fish Oils] results in increased expression of PTGS2 protein] (PMID 15016835)
- [Ethanol co-treated with Fish Oils] results in increased expression of PTGS2 protein (PMID 15016835)
- Ethanol promotes the reaction [[2,4-dichlorophenoxyacetic acid isooctyl ester results in increased abundance of 2,4-Dichlorophenoxyacetic Acid] which results in increased expression of PTGS2 mRNA] (PMID 36085217)
- Ethanol promotes the reaction [[manganese chloride results in increased abundance of Manganese] which results in increased expression of PTGS2 protein] (PMID 30844427, 33314588)
- [manganese chloride results in increased abundance of Manganese] promotes the reaction [Ethanol results in increased expression of PTGS2 protein] (PMID 30844427)
- Plant Extracts inhibits the reaction [Ethanol results in increased expression of PTGS2 mRNA] (PMID 22525864)
- Plant Extracts inhibits the reaction [Ethanol results in increased expression of PTGS2 protein] (PMID 22525864)
- tricarbonyldichlororuthenium (II) dimer inhibits the reaction [Ethanol results in increased expression of PTGS2 mRNA] (PMID 26460608)
- wuji wan formula inhibits the reaction [Ethanol results in increased expression of PTGS2 mRNA] (PMID 38341112)
- wuji wan formula inhibits the reaction [Ethanol results in increased expression of PTGS2 protein] (PMID 38341112)
- [Ethanol co-treated with lead acetate] results in increased expression of PTH protein (PMID 23376407)
- Ethanol results in increased susceptibility to [Ceruletide results in increased expression of PTHLH mRNA] (PMID 22280800)
- PTHLH protein affects the susceptibility to Ethanol (PMID 22280800)
- [Fish Oils co-treated with Ethanol] results in increased expression of PTPN6 mRNA (PMID 17347304)
- [Fish Oils co-treated with Ethanol] results in increased expression of RAB10 mRNA (PMID 17347304)
- [Ethanol co-treated with Dietary Fats] results in increased expression of RAB3D mRNA (PMID 21051528)
- Ethanol results in decreased expression of [RAC1 protein binds to Guanosine Triphosphate] (PMID 20829428)
- [2,4-dichlorophenoxyacetic acid isooctyl ester results in increased abundance of 2,4-Dichlorophenoxyacetic Acid] promotes the reaction [Ethanol results in increased expression of RELA mRNA] (PMID 36085217)
- 8-(4-methoxyphenyl)-4-oxo-4,6,7,8-tetrahydroimidazo(2,1-c)(1,2,4)triazine-3-carbohydrazide inhibits the reaction [Ethanol results in increased phosphorylation of RELA protein] (PMID 22063920)
- Artesunate inhibits the reaction [Ethanol results in increased expression of RELA protein] (PMID 27474069)
- beta-patchoulene analog inhibits the reaction [Ethanol results in decreased expression of and results in increased phosphorylation of RELA protein] (PMID 29339218)
- Betulinic Acid inhibits the reaction [Ethanol results in increased phosphorylation of RELA protein] (PMID 21172400)
- betulin inhibits the reaction [Ethanol results in increased phosphorylation of RELA protein] (PMID 21172400)
- Ethanol affects the localization of and results in increased expression of RELA protein (PMID 22525864)
- Ethanol promotes the reaction [[2,4-dichlorophenoxyacetic acid isooctyl ester results in increased abundance of 2,4-Dichlorophenoxyacetic Acid] which results in increased expression of RELA mRNA] (PMID 36085217)
- Ethanol promotes the reaction [[manganese chloride results in increased abundance of Manganese] which results in increased expression of RELA protein] (PMID 33314588)
- Ethanol results in decreased expression of and results in increased phosphorylation of RELA protein (PMID 29339218)
- Famotidine inhibits the reaction [Ethanol results in increased expression of RELA protein] (PMID 27474069)
- Genistein inhibits the reaction [Ethanol results in increased activity of RELA protein] (PMID 23274713)
- Lansoprazole inhibits the reaction [Ethanol results in decreased expression of and results in increased phosphorylation of RELA protein] (PMID 29339218)
- perillyl alcohol inhibits the reaction [Ethanol results in increased activity of RELA protein] (PMID 20923693)
- Plant Extracts inhibits the reaction [Ethanol affects the localization of and results in increased expression of RELA protein] (PMID 22525864)
- platycodin D inhibits the reaction [Ethanol results in increased expression of RELA protein modified form] (PMID 28852734)
- Losartan inhibits the reaction [Ethanol results in increased activity of REN protein] (PMID 22982071)
- [Fish Oils co-treated with Ethanol] results in increased expression of RESP18 mRNA (PMID 17347304)
- [Fish Oils co-treated with Ethanol] results in increased expression of REV1 mRNA (PMID 17347304)
- [Fish Oils co-treated with Ethanol] results in increased expression of RNPEP mRNA (PMID 17347304)
- [Dronabinol co-treated with Ethanol] results in decreased expression of RPS8 mRNA (PMID 17618662)
- [Fish Oils co-treated with Ethanol] results in increased expression of RT1-EC2 mRNA (PMID 17347304)
- [Fish Oils co-treated with Ethanol] results in increased expression of RT1-N1 mRNA (PMID 17347304)
- [Fish Oils co-treated with Ethanol] results in increased expression of RT1-S3 mRNA (PMID 17347304)
- Enalapril inhibits the reaction [Ethanol results in decreased expression of RUNX2 mRNA] (PMID 31887396)
- [Fish Oils co-treated with Ethanol] results in increased expression of S100A8 mRNA (PMID 17347304)
- [Ethanol co-treated with Corticosterone] results in increased expression of and affects the localization of S100B protein (PMID 38259729)
- Ethanol results in increased expression of and affects the localization of S100B protein (PMID 38259729)
- 1,3,7,9-tetramethyluric acid inhibits the reaction [[Dietary Fats co-treated with Ethanol co-treated with Carbon Tetrachloride] results in increased expression of SCD mRNA] (PMID 35872049)
- [Dietary Fats co-treated with Ethanol co-treated with Carbon Tetrachloride] results in increased expression of SCD mRNA (PMID 35872049)
- [Fish Oils co-treated with Ethanol] results in increased expression of SCD1 mRNA (PMID 17347304)
- [Fish Oils co-treated with Ethanol] results in increased expression of SCD2 mRNA (PMID 17347304)
- [Fish Oils co-treated with Ethanol] results in increased expression of SCN9A mRNA (PMID 17347304)
- [Fish Oils co-treated with Ethanol] results in increased expression of SCP2 mRNA (PMID 17347304)
- 3-(3,4-dimethoxyphenyl)propenoic acid inhibits the reaction [Ethanol results in decreased expression of SIRT1 mRNA] (PMID 29940154)
- [Ethanol co-treated with Aflatoxin B1] results in increased expression of SIRT1 mRNA (PMID 32894639)
- [Ethanol co-treated with Aflatoxin B1] results in increased expression of SIRT1 protein (PMID 32894639)
- [Ethanol co-treated with Oleic Acid co-treated with Palmitic Acid] results in decreased expression of SIRT1 protein (PMID 26854922)
- N-(4-(1-benzoylpiperidin-4-yl)butyl)-3-(pyridin-3-yl)acrylamide inhibits the reaction [Resveratrol inhibits the reaction [Ethanol results in decreased expression of SIRT1 mRNA]] (PMID 32087266)
- N-(4-(1-benzoylpiperidin-4-yl)butyl)-3-(pyridin-3-yl)acrylamide inhibits the reaction [Resveratrol inhibits the reaction [Ethanol results in decreased expression of SIRT1 protein]] (PMID 32087266)
- naringin inhibits the reaction [Ethanol results in increased expression of SIRT1 mRNA] (PMID 18793633)
- [Niacinamide co-treated with Resveratrol] promotes the reaction [[Ethanol co-treated with Aflatoxin B1] results in increased expression of SIRT1 mRNA] (PMID 32894639)
- Nicotinamide Mononucleotide inhibits the reaction [Ethanol results in decreased expression of SIRT1 mRNA] (PMID 32087266)
- Nicotinamide Mononucleotide inhibits the reaction [Ethanol results in decreased expression of SIRT1 protein] (PMID 32087266)
- [Resveratrol co-treated with Niacinamide] promotes the reaction [[Ethanol co-treated with Aflatoxin B1] results in increased expression of SIRT1 protein] (PMID 32894639)
- Resveratrol inhibits the reaction [Ethanol results in decreased expression of SIRT1 mRNA] (PMID 32087266)
- Resveratrol inhibits the reaction [Ethanol results in decreased expression of SIRT1 protein] (PMID 32087266)
- Resveratrol inhibits the reaction [Ethanol results in increased expression of SIRT1 mRNA] (PMID 18793633)
- Resveratrol promotes the reaction [[Ethanol co-treated with Aflatoxin B1] results in increased expression of SIRT1 mRNA] (PMID 32894639)
- Resveratrol promotes the reaction [[Ethanol co-treated with Aflatoxin B1] results in increased expression of SIRT1 protein] (PMID 32894639)
- salvianolic acid B inhibits the reaction [Ethanol results in decreased expression of SIRT1 mRNA] (PMID 24769256)
- salvianolic acid B inhibits the reaction [Ethanol results in decreased expression of SIRT1 protein] (PMID 24769256, 27989594)
- SIRT1 protein inhibits the reaction [Ethanol results in increased acetylation of and results in increased activity of SREBF1 protein] (PMID 18239056)
- ursodoxicoltaurine inhibits the reaction [Ethanol results in increased expression of SIRT2 protein] (PMID 23544086)
- 1,3,7,9-tetramethyluric acid inhibits the reaction [[Dietary Fats co-treated with Ethanol co-treated with Carbon Tetrachloride] results in decreased expression of SIRT3 protein] (PMID 35872049)
- [Dietary Fats co-treated with Ethanol co-treated with Carbon Tetrachloride] results in decreased expression of SIRT3 protein (PMID 35872049)
- Resveratrol inhibits the reaction [Ethanol results in increased expression of SIRT3 mRNA] (PMID 18793633)
- N-methyl-N-(6-methoxy-1-phenyl-1,2,3,4-tetrahydronaphthalen-2-ylmethyl)aminomethylcarboxylic acid inhibits the reaction [Ethanol results in decreased expression of SLC1A2 mRNA] (PMID 20655511)
- N-methyl-N-(6-methoxy-1-phenyl-1,2,3,4-tetrahydronaphthalen-2-ylmethyl)aminomethylcarboxylic acid inhibits the reaction [Ethanol results in increased expression of SLC1A4 mRNA] (PMID 20655511)
- [Ethanol co-treated with Dietary Fats] results in increased expression of SLC27A2 mRNA (PMID 21051528)
- [Dietary Fats co-treated with Ethanol] results in increased expression of SLC2A2 mRNA (PMID 24275070)
- N-methyl-N-(6-methoxy-1-phenyl-1,2,3,4-tetrahydronaphthalen-2-ylmethyl)aminomethylcarboxylic acid inhibits the reaction [Ethanol results in decreased expression of SLC30A3 mRNA] (PMID 20655511)
- [Fish Oils co-treated with Ethanol] results in increased expression of SLC39A1 mRNA (PMID 17347304)
- N-methyl-N-(6-methoxy-1-phenyl-1,2,3,4-tetrahydronaphthalen-2-ylmethyl)aminomethylcarboxylic acid inhibits the reaction [Ethanol results in increased expression of SLC8A3 mRNA] (PMID 20655511)
- [Carbon Tetrachloride co-treated with Ethanol] results in increased phosphorylation of SMAD2 protein (PMID 30543783)
- methyl ferulate inhibits the reaction [[Carbon Tetrachloride co-treated with Ethanol] results in increased phosphorylation of SMAD2 protein] (PMID 30543783)
- 8-(4-methoxyphenyl)-4-oxo-4,6,7,8-tetrahydroimidazo(2,1-c)(1,2,4)triazine-3-carbohydrazide inhibits the reaction [Ethanol results in increased phosphorylation of SMAD3 protein] (PMID 22063920)
- Betulinic Acid inhibits the reaction [Ethanol results in increased phosphorylation of SMAD3 protein] (PMID 21172400)
- betulin inhibits the reaction [Ethanol results in increased phosphorylation of SMAD3 protein] (PMID 21172400)
- [Carbon Tetrachloride co-treated with Ethanol] results in increased phosphorylation of SMAD3 protein (PMID 30543783)
- Genistein inhibits the reaction [Ethanol results in increased expression of SMAD3 protein] (PMID 23274713)
- methyl ferulate inhibits the reaction [[Carbon Tetrachloride co-treated with Ethanol] results in increased phosphorylation of SMAD3 protein] (PMID 30543783)
- [Fish Oils co-treated with Ethanol] results in increased expression of SNAP23 mRNA (PMID 17347304)
- N-methyl-N-(6-methoxy-1-phenyl-1,2,3,4-tetrahydronaphthalen-2-ylmethyl)aminomethylcarboxylic acid inhibits the reaction [Ethanol results in decreased expression of SNAP25 mRNA] (PMID 20655511)
- Oleanolic Acid inhibits the reaction [Ethanol results in decreased expression of SOD1 protein] (PMID 25111957)
- salvianolic acid B inhibits the reaction [Ethanol results in increased expression of SOD2 protein] (PMID 24769256)
- Vitamin E affects the reaction [Ethanol affects the activity of SOD2 protein] (PMID 10787391)
- Enalapril inhibits the reaction [Ethanol results in decreased expression of SPP1 mRNA] (PMID 31887396)
- Ethanol promotes the reaction [Tramadol results in increased expression of SPP1 protein] (PMID 33645892)
- lipopolysaccharide, Escherichia coli O111 B4 promotes the reaction [Ethanol results in increased expression of SPP1 protein] (PMID 18703563)
- Tramadol promotes the reaction [Ethanol results in increased expression of SPP1 protein] (PMID 33645892)
- [Fish Oils co-treated with Ethanol] results in increased expression of SQLE mRNA (PMID 17347304)
- 3-methyladenine inhibits the reaction [Ethanol promotes the reaction [Mirtazapine results in increased expression of SQSTM1 protein]] (PMID 35066094)
- Ethanol promotes the reaction [Mirtazapine results in increased expression of SQSTM1 protein] (PMID 35066094)
- [Fish Oils co-treated with Ethanol] results in increased expression of SRD5A1 mRNA (PMID 17347304)
- Carvedilol inhibits the reaction [Ethanol results in increased expression of SREBF1 mRNA] (PMID 22413959)
- [Dietary Fats co-treated with Ethanol] results in increased expression of SREBF1 mRNA (PMID 24275070)
- Ethanol results in increased acetylation of and results in increased activity of SREBF1 protein (PMID 18239056)
- honokiol inhibits the reaction [Ethanol affects the localization of SREBF1 protein] (PMID 19371623)
- honokiol inhibits the reaction [Ethanol results in increased expression of SREBF1 mRNA] (PMID 19371623)
- [Oleic Acid co-treated with Palmitic Acid co-treated with Ethanol] results in increased expression of SREBF1 protein (PMID 26854922)
- Plant Extracts inhibits the reaction [Ethanol results in increased expression of SREBF1 mRNA] (PMID 27795452)
- Resveratrol inhibits the reaction [Ethanol results in increased acetylation of and results in increased activity of SREBF1 protein] (PMID 18239056)
- Scopoletin inhibits the reaction [Ethanol results in increased expression of SREBF1 mRNA] (PMID 26115886)
- Silymarin inhibits the reaction [Ethanol results in increased expression of SREBF1 mRNA] (PMID 26115886, 27795452)
- [Fish Oils co-treated with Ethanol] results in increased expression of SSTR1 mRNA (PMID 17347304)
- Ethanol results in increased expression of and results in increased phosphorylation of STAR protein (PMID 20021565)
- STAR protein affects the reaction [Ethanol results in increased abundance of Steroids] (PMID 20021565)
- STAR protein affects the susceptibility to Ethanol (PMID 20021565)
- [Fish Oils co-treated with Ethanol] results in increased expression of STAT1 mRNA (PMID 17347304)
- 2,6-difluoro-N-(1-(4-hydroxy-2-(trifluoromethyl)benzyl)-1H-pyrazol-3-yl)benzamide inhibits the reaction [Ethanol results in increased expression of STIM1 protein] (PMID 26033013)
- 2-aminoethyl diphenylborinate inhibits the reaction [Ethanol results in increased expression of STIM1 protein] (PMID 26033013)
- corosolic acid inhibits the reaction [Ethanol results in increased expression of STIM1 protein] (PMID 26033013)
- Lanthanoid Series Elements inhibits the reaction [Ethanol results in increased expression of STIM1 protein] (PMID 26033013)
- STIM1 protein affects the reaction [Ethanol results in increased expression of TNF protein] (PMID 29704510)
- [Fish Oils co-treated with Ethanol] results in increased expression of STK38 mRNA (PMID 17347304)
- [Dronabinol co-treated with Ethanol] results in decreased expression of SULT1A1 mRNA (PMID 17618662)
- [Fish Oils co-treated with Ethanol] results in increased expression of SULT1C2 mRNA (PMID 17347304)
- [Fish Oils co-treated with Ethanol] results in increased expression of SVIL mRNA (PMID 17347304)
- [Dronabinol co-treated with Ethanol] results in increased expression of TAC1 mRNA (PMID 17618662)
- [Ethanol co-treated with Disulfiram] results in increased activity of TAT protein (PMID 9591243)
- [Fish Oils co-treated with Ethanol] results in increased expression of TCP1 mRNA (PMID 17347304)
- Hesperidin inhibits the reaction [Ethanol results in decreased expression of TFEB mRNA] (PMID 30368987)
- 1,3,7,9-tetramethyluric acid inhibits the reaction [[Dietary Fats co-treated with Ethanol co-treated with Carbon Tetrachloride] results in increased expression of TGFB1 protein] (PMID 35872049)
- [2,4-dichlorophenoxyacetic acid isooctyl ester results in increased abundance of 2,4-Dichlorophenoxyacetic Acid] affects the reaction [Ethanol results in increased expression of TGFB1 mRNA] (PMID 36085217)
- [Aflatoxin B1 co-treated with Ethanol] results in increased expression of TGFB1 mRNA (PMID 35608386)
- Betulinic Acid inhibits the reaction [Ethanol results in increased expression of TGFB1 protein] (PMID 21172400)
- betulin inhibits the reaction [Ethanol results in increased expression of TGFB1 protein] (PMID 21172400)
- [Carbon Tetrachloride co-treated with Ethanol] results in increased expression of TGFB1 protein (PMID 30543783)
- [Carbon Tetrachloride co-treated with lard co-treated with Ethanol] results in increased expression of TGFB1 protein (PMID 17223571)
- Carvedilol inhibits the reaction [Ethanol results in increased expression of TGFB1 mRNA] (PMID 22413959)
- Carvedilol inhibits the reaction [Ethanol results in increased expression of TGFB1 protein] (PMID 22413959)
- [chebulagic acid co-treated with Ethanol] results in increased expression of TGFB1 protein (PMID 28963034)
- Colchicine inhibits the reaction [Ethanol results in increased expression of TGFB1 protein] (PMID 22446813)
- [Dietary Fats co-treated with Ethanol co-treated with Carbon Tetrachloride] results in increased expression of TGFB1 protein (PMID 35872049)
- Drugs, Chinese Herbal inhibits the reaction [Ethanol results in increased expression of TGFB1 protein] (PMID 22446813)
- Ethanol affects the reaction [[2,4-dichlorophenoxyacetic acid isooctyl ester results in increased abundance of 2,4-Dichlorophenoxyacetic Acid] which results in increased expression of TGFB1 mRNA] (PMID 36085217)
- Ethanol promotes the reaction [Mirtazapine results in increased expression of TGFB1 mRNA] (PMID 35066094)
- Genistein inhibits the reaction [Ethanol results in increased expression of TGFB1 protein] (PMID 23274713)
- homoorientin inhibits the reaction [Ethanol results in increased expression of TGFB1 protein] (PMID 22446813)
- methyl ferulate inhibits the reaction [[Carbon Tetrachloride co-treated with Ethanol] results in increased expression of TGFB1 protein] (PMID 30543783)
- Sildenafil Citrate inhibits the reaction [[Aflatoxin B1 co-treated with Ethanol] results in increased expression of TGFB1 mRNA] (PMID 35608386)
- Tadalafil inhibits the reaction [[Aflatoxin B1 co-treated with Ethanol] results in increased expression of TGFB1 mRNA] (PMID 35608386)
- Verapamil inhibits the reaction [[Carbon Tetrachloride co-treated with lard co-treated with Ethanol] results in increased expression of TGFB1 protein] (PMID 17223571)
- Ethanol inhibits the reaction [Phenylephrine results in decreased activity of TGM2 protein] (PMID 10801782)
- Putrescine inhibits the reaction [Ethanol results in increased activity of TGM2 protein] (PMID 10801782)
- Carvedilol inhibits the reaction [Ethanol results in increased expression of TH protein] (PMID 22413959)
- Scopoletin inhibits the reaction [Ethanol results in increased expression of TICAM1 mRNA] (PMID 26115886)
- Silymarin inhibits the reaction [Ethanol results in increased expression of TICAM1 mRNA] (PMID 26115886)
- [Dronabinol co-treated with Ethanol] results in decreased expression of TIMM10B mRNA (PMID 17618662)
- 8-(4-methoxyphenyl)-4-oxo-4,6,7,8-tetrahydroimidazo(2,1-c)(1,2,4)triazine-3-carbohydrazide inhibits the reaction [Ethanol results in increased expression of TIMP1 protein] (PMID 22063920)
- BDMC-A inhibits the reaction [Ethanol promotes the reaction [Sunflower Oil analog results in increased expression of TIMP1 protein]] (PMID 20465419)
- BDMC-A inhibits the reaction [Ethanol results in increased expression of TIMP1 protein] (PMID 20465419)
- BDMC-A inhibits the reaction [Sunflower Oil analog promotes the reaction [Ethanol results in increased expression of TIMP1 protein]] (PMID 20465419)
- Betulinic Acid inhibits the reaction [Ethanol results in increased expression of TIMP1 protein] (PMID 21172400)
- betulin inhibits the reaction [Ethanol results in increased expression of TIMP1 protein] (PMID 21172400)
- [Carbon Tetrachloride co-treated with Ethanol] results in increased expression of TIMP1 mRNA (PMID 30543783)
- [Carbon Tetrachloride co-treated with Ethanol] results in increased expression of TIMP1 protein (PMID 30543783)
- Carvedilol inhibits the reaction [Ethanol results in increased expression of TIMP1 mRNA] (PMID 22413959)
- Carvedilol inhibits the reaction [Ethanol results in increased expression of TIMP1 protein] (PMID 22413959)
- Ethanol promotes the reaction [Sunflower Oil analog results in increased expression of TIMP1 protein] (PMID 20465419)
- Genistein inhibits the reaction [Ethanol results in increased expression of TIMP1 mRNA] (PMID 23274713)
- methyl ferulate inhibits the reaction [[Carbon Tetrachloride co-treated with Ethanol] results in increased expression of TIMP1 mRNA] (PMID 30543783)
- methyl ferulate inhibits the reaction [[Carbon Tetrachloride co-treated with Ethanol] results in increased expression of TIMP1 protein] (PMID 30543783)
- Sunflower Oil analog promotes the reaction [Ethanol results in increased expression of TIMP1 protein] (PMID 20465419)
- BDMC-A inhibits the reaction [Ethanol promotes the reaction [Sunflower Oil analog results in increased expression of TIMP2 protein]] (PMID 20465419)
- BDMC-A inhibits the reaction [Ethanol results in increased expression of TIMP2 protein] (PMID 20465419)
